triphenyltin
Oryctolagus cuniculus, Comparative Toxicogenomics Database, MeSH C030665

Triphenyltin results in decreased secretion of protein:
- INS (PMID 28397090)
